Regulated entity: VAMP2
Type: protein
Organism: Homo sapiens
Identifier: P63027
Protein name: Vesicle-associated membrane protein 2

Curated causal relations that act on it:
CADPS (Calcium-dependent secretion activator 1) up-regulates the activity of VAMP2 by binding; target in SNARE_complex.
  Evidence (PMID 24363652; Homo sapiens, neuron): CAPS interactions with N-terminal regions of the SNARE motif of VAMP2 were also detected, which suggests that CAPS might recruit VAMP2 into syntaxin-1/SNAP-25 heterodimers for RQaQbc-SNARE complex assembly.

CADPS2 (Calcium-dependent secretion activator 2) up-regulates the activity of VAMP2 by binding; target in SNARE_complex.
  Evidence (PMID 24363652; Homo sapiens, neuron): CAPS interactions with N-terminal regions of the SNARE motif of VAMP2 were also detected, which suggests that CAPS might recruit VAMP2 into syntaxin-1/SNAP-25 heterodimers for RQaQbc-SNARE complex assembly.

MYO5A (Unconventional myosin-Va) up-regulates the activity of VAMP2 by binding.
  Evidence (PMID 21077886; Homo sapiens): Another potential role of myosin Va in LDCV exocytosis lies in facilitating the formation of the SNARE complex, which is needed for fusion of the vesicle with the plasma membrane. Notably, myosin Va binds to at least two SNARE proteins in a Ca2+-dependent manner: at micromolar Ca2+-levels, it binds to VAMP2 located in the membrane of the cargo vesicle via its globular tail domain

SNAP91 (Clathrin coat assembly protein AP180) up-regulates the quantity of VAMP2 by binding.
  Evidence (PMID 26903854; Homo sapiens, neuron): the monomeric adaptor proteins AP180/CALM and stonin-2 are required for the efficient retrieval of synaptobrevin II (sybII) and synaptotagmin-1 respectively. Furthermore, recent studies have revealed that sybII and synaptotagmin-1 interact with other SV cargoes to ensure a high fidelity of retrieval.

STON2 (Stonin-2) up-regulates the quantity of VAMP2 by binding.
  Evidence (PMID 26903854; Homo sapiens): the monomeric adaptor proteins AP180/CALM and stonin-2 are required for the efficient retrieval of synaptobrevin II (sybII) and synaptotagmin-1 respectively. Furthermore, recent studies have revealed that sybII and synaptotagmin-1 interact with other SV cargoes to ensure a high fidelity of retrieval.

SYP (Synaptophysin) up-regulates the quantity of VAMP2 by binding.
  Evidence (PMID 17331077; Homo sapiens): Synaptophysin I interacts with VAMP2 and controls its subcellular distribution. On the SV membrane, VAMP2 is engaged in a complex with synaptophysin I, which is mutually exclusive with the formation of fusogenic SNARE complexes. This model implicates synaptophysin I in escorting VAMP2 to the sites where exocytosis must take place exclusively after the arrival of the appropriate stimulus. We show that, at early stages along the secretory pathway, synaptophysin I directs sorting of VAMP2 to vesicles exhibiting limited availability for constitutive exocytosis.
  Evidence (PMID 26903854; Homo sapiens): Recent studies have revealed that sybII and synaptotagmin-1 interact with other SV cargoes to ensure a high fidelity of retrieval. These cargoes are synaptophysin (for sybII) and SV2A (for synaptotagmin-1). SV2A Acts as an iTRAP to Direct Synaptotagmin-1 Retrieval to SVs.

SNCA (Alpha-synuclein) down-regulates the quantity of VAMP2 by binding.
  Evidence (PMID 31110017; Homo sapiens, neuron): The normal function of the small presynaptic protein α-synuclein (α-syn) is of exceptional interest, not only in the context of neurodegeneration, but also as a cytosolic regulator of neurotransmission. we show that α-syn-VAMP2 interactions are necessary for α-syn-induced synaptic attenuation. Our data connect divergent views and suggest a unified model of α-syn function. the data indicate that α-syn–VAMP2 binding is essential for α-syn function and advocate an "interlocking model" where α-syn multimers on the SV surface interact with VAMP2 on adjacent SVs, helping to maintain physiologic SV clustering.